Caption: . Network analysis (pathway mapping) presenting that amino acid metabolite signatures is most prominently changed in the postmortem brain of AD patients. Red circles : level up, blue circles: level down.
Paper: Metabolomic Analysis Identifies Alterations of Amino Acid Metabolome Signatures in the Postmortem Brain of Alzheimer's Disease. Yoon Hwan Kim, et al. Exp Neurobiol. 2019 Jun;28(3):376-389. PMC6614073, F7
Pathway figure: Metabolomic Analysis Identifies Alterations of Amino Acid Metabolome Signatures in the Postmortem Brain of Alzheimer's Disease
